# scavenger
Organism: Homo sapiens
Source: OmniPath, functional category of intercellular communication
Parent category: secreted receptor

Members (3):
1. CD163, SSC4D, SSC5D